CoA biosynthesis

Organism: Babesia bovis T2Bo
Source: Library of Apicomplexan Metabolic Pathways (LAMP)

Enzymes:
- Dephospho-CoA kinase; EC Number: 2.7.1.24; Gene id: BBOV_IV009580
- Pantothenate kinase; EC Number: 2.7.1.33; Gene id: BBOV_II001350
- Pantetheine-phosphate adenylyltransferase; EC Number: 2.7.7.3; Gene id: Missing in annotation
- Holo-[acyl-carrier-protein] synthase; EC Number: 2.7.8.7; Gene id: Missing in annotation
- Phosphopantothenoylcysteine decarboxylase; EC Number: 4.1.1.36; Gene id: BBOV_II006900
- Phosphopantothenate-cysteine ligase; EC Number: 6.3.2.5; Gene id: BBOV_III006270
- Apo-Acyl carrier protein; EC Number: none
- (Incorrect gene model - Gene for ACP fused with nucleolar GTP binding protein 2)

Coenzyme A (CoA) is an important cofactor (acyl-chain carrier) for many cellular functions including the citrate cycle and fatty acid biosynthesis and metabolism. Vitamin B5, also known as pantothenate is the precursor for CoA biosynthesis. Pantothenate synthesis takes place in plants, fungi and some bacteria, whereas animals salvage pantothenate from diet and CoA biosynthesis from pantothenate is present in most organisms. Plasmodium falciparum utilises pantothenate from host and converts it to CoA, whereas Toxoplasma gondii possesses the four enzymes required for the generation of pantothenate from the branched chain amino acid valine. Piroplasma species possess the ability to synthesise CoA from pantothenate, but cannot synthesise pantothenate de novo. The enzymes pantetheine-phosphate adenylyltransferase and holo-[ACP] synthase are missing in the gene models of all three Piroplasma species.

Sources and fates of metabolites:
- substrate Pantothenate, from Host
- product CoA, used in Pyruvate metabolism, Tricarboxylic acid (TCA) cycle
- substrate Methylene-THF, from Recycling of folate
- product THF, used in Recycling of folate
- substrate Cysteine, from Host
